Chorismate biosynthesis in Xanthomonas oryzae pv. oryzae (strain KACC10331 / KXO85)

Class: Metabolic intermediate biosynthesis

Sub-pathway: chorismate from D-erythrose 4-phosphate and phosphoenolpyruvate
Step 2 of 7: 3-dehydroquinate synthase, gene aroB (XOO1243), UniProt Q5H3H4, EC 4.2.3.4
  7-phospho-2-dehydro-3-deoxy-D-arabino-heptonate = 3-dehydroquinate + phosphate [RHEA:21968]
  Cofactors: Co(2+), Zn(2+), NAD(+)
  Location: Cytoplasm
  Evidence for the pathway: by sequence model
Step 5 of 7: Shikimate kinase, gene aroK (XOO1244), UniProt Q5H3H3, EC 2.7.1.71
  shikimate + ATP = 3-phosphoshikimate + ADP + H(+) [RHEA:13121]
  Cofactors: Mg(2+)
  Location: Cytoplasm
  Evidence for the pathway: by sequence model
Step 6 of 7: 3-phosphoshikimate 1-carboxyvinyltransferase, gene aroA (XOO2386), UniProt Q5H081, EC 2.5.1.19
  3-phosphoshikimate + phosphoenolpyruvate => 5-O-(1-carboxyvinyl)-3-phosphoshikimate + phosphate [RHEA:21256]
  Location: Cytoplasm
  Function: Catalyzes the transfer of the enolpyruvyl moiety of phosphoenolpyruvate (PEP) to the 5-hydroxyl of shikimate-3-phosphate (S3P) to produce enolpyruvyl shikimate-3-phosphate and inorganic phosphate.
  Evidence for the pathway: by sequence model
Step 7 of 7: Chorismate synthase, gene aroC (XOO3261), UniProt Q5GXQ6, EC 4.2.3.5
  5-O-(1-carboxyvinyl)-3-phosphoshikimate = chorismate + phosphate [RHEA:21020]
  Cofactors: FMNH2
  Evidence for the pathway: by sequence model
